Arc (MGI:MGI:88067)
Organism: Mus musculus
Type: Gene Ontology causal activity model

Annotated activities:
- Arc has actin binding [author statement supported by traceable reference: PMID 10727859]
- Arc acts causally upstream of or within endoderm development (results in development of primitive endoderm) [mutant phenotype: PMID 10727859]
- Arc acts causally upstream of or within anterior/posterior pattern specification (occurs in embryo) [mutant phenotype: PMID 10727859]
Other statements:
- Arc (located in cytoskeleton) [author statement supported by traceable reference: PMID 10727859]